multiple organisms: enzymatic reactions outside pathways, EC 1.13

Source: MetaCyc

Reactions:
- 8'-apo-β-carotenal + oxygen => all-trans-retinal + (2E,4E,6E)-2,6-dimethylocta-2,4,6-trienedial (EC 1.13.11.75; RXN-11783)
   enzyme: all-trans-8′-apo-β-carotenal 15,15′-oxygenase [Synechocystis sp. PCC 6803], encoded by Diox1 (sll1541); cofactors: Fe2+
- (R)-(1-hydroxyethyl)phosphonate + oxygen => acetate + phosphate + 2 H+ (EC 1.13.11.89; RXN-20742)
   enzyme: (R)-(1-hydroxyethyl)phosphonate dioxygenase [Gimesia maris DSM 8797], encoded by phnZ1 (A6C848); cofactors: Fe2+; activated by L-ascorbate
- linoleate + oxygen => (10R)-HPODE (EC 1.13.11.62; RXN-12761)
   enzyme: linoleate 10R-lipoxygenase [Aspergillus fumigatus], encoded by ppoC (AFUA_3G12120)
- 3,5-dihydroxy-6,7-didehydro-12'-apo-β-caroten-12'-al + oxygen => grasshopper ketone + 4,9-dimethyldodeca-2,4,6,8,10-pentaene-1,12-dial (EC 1.13.11.71; RXN-7895)
   enzyme: 3,5-dihydroxy-6,7-didehydro-12'-apo-β-caroten-12'-al dioxygenase [Arabidopsis thaliana], encoded by CCD1 (At3g63520)
- acetylacetone + oxygen => H+ + acetate + methylglyoxal (EC 1.13.11.50; RXN-12017)
   enzyme: acetylacetone:oxygen oxidoreductase [Acinetobacter johnsonii], encoded by dke1 (Q8GNT2); cofactors: Fe2+
- dihydrotoxoflavin + oxygen => 1-[(6E)-5-hydroxy-1-methyl-1,6-dihydro-1,2,4-triazin-6-ylidene]-3-methylurea + CO2 (EC 1.13.12.M3; RXN-19528)
   enzyme: toxoflavin lyase [Paenibacillus polymyxa], encoded by tflA (E3SET7)
- 5,6-epoxy-3-hydroxy-12'-apo-β-caroten-12'-al + oxygen => 5,6-epoxy-3-hydroxy-9-apo-β-caroten-9-one + 4,9-dimethyldodeca-2,4,6,8,10-pentaene-1,12-dial (EC 1.13.11.71; RXN-7892)
   enzyme: 5,6-epoxy-3-hydroxy-12'-apo-β-caroten-12'-al dioxygenase [Arabidopsis thaliana], encoded by CCD1 (At3g63520)
- an apoaequorin + a coelenterazine + oxygen + 3 Ca2+ => an excited state blue fluorescent protein + CO2 (EC 1.13.12.24; RXN-18879)
   enzyme: coelenterazine 2-monooxygenase (Ca2+-dependent) [Aequorea victoria], encoded by Aequorin-1 (P07164)
- 3-chloro-6-fluorocatechol + oxygen => 4-chloro-2-fluoromuconate + H+ (EC 1.13.11.M6; RXN-10120)
   enzyme: 3-chloro-6-fluorocatechol 1,2-dioxygenase, encoded by clcA2 (Q8G9L3); cofactors: Fe3+
- 5-deoxy-dihydrokalafungin + oxygen => dihydrokalafungin + H2O (EC 1.13.12.-; RXN1A0-6318)
   enzyme: 5-deoxy-dihydrokalafungin monooxygenase, gene not recorded (protein ActVA-6)
   enzyme: enzyme [Streptomyces coelicolor], encoded by actVA6
- oxygen + coelenterazine disulfonate + ATP + H2O => ground-state coelenteramide disulfonate + CO2 + AMP + diphosphate + H+ + hν (EC 1.13.12.8; WATASEMIA-LUCIFERIN-2-MONOOXYGENASE-RXN)
   enzyme: Watasenia-type luciferase, gene not recorded
   enzyme: Watasenia-luciferin 2-monooxygenase [Watasenia scintillans], encoded by wsluc1
- 3-chlorocatechol + H2O + oxygen => (2Z,4E)-2-hydroxyhexa-2,4-dienedioate + chloride + 3 H+ (EC 1.13.11.M11; RXN-19956)
   enzyme: enzyme, encoded by cbzE (Q9Z417)
- 5-nitrosalicylate + oxygen => 2-oxo-3-(5-oxofuran-2-ylidene)propanoate + nitrite + H+ (EC 1.13.11.64; RXN-13370)
   enzyme: 5-nitrosalicylate 1,2-dioxygenase [Bradyrhizobium sp. JS329], encoded by naaB (D3WZ86)
- D-firefly luciferin + oxygen + ATP => hν + excited state firefly oxyluciferin + CO2 + diphosphate + AMP (EC 1.13.12.7; 1.13.12.7-RXN)
   enzyme: luciferin 4-monooxygenase [Luciola mingrelica], encoded by luciferase (Q26304)
   enzyme: D-firefly luciferin 4-monooxygenase [Photinus pyralis], encoded by Luc1 (H1AD96); inhibited by diphosphate; located in peroxisomal lumen
- a coelenterazine + oxygen => an excited coelenteramide monoanion + CO2 + H+ (EC 1.13.12.5; RENILLA-LUCIFERIN-2-MONOOXYGENASE-RXN)
   enzyme: Renilla-luciferin 2-monooxygenase [Renilla reniformis], encoded by Renilla-type luciferase (P27652)
- S-sulfanylglutathione + oxygen + H2O => glutathione + sulfite + 2 H+ (EC 1.13.11.18; RXN-13161)
   enzyme: persulfide dioxygenase [Homo sapiens], encoded by ETHE1 (O95571); cofactors: Fe3+; located in mitochondrial lumen, mitochondrion, cytoplasm, nuclear lumen, nucleus
   enzyme: persulfide dioxygenase [Acidithiobacillus ferrooxidans], encoded by sdo (B7J413)
- salicylate + oxygen => H+ + 2-oxohepta--3,5-dienedioate (EC 1.13.11.-; RXN-11748)
   enzyme: salicylate 1,2-dioxygenase, encoded by AY323951 (Q67FT0); cofactors: Fe2+; inhibited by o-phenanthroline, 2,2'-dipyridyl, 8-hydroxyquinoline
- β-carotene + oxygen => 11-cis-retinal + all-trans-retinal (EC 1.13.11.65; RXN-13364)
   enzyme: β-carotene isomerooxygenase [Drosophila melanogaster], encoded by ninaB (CG9347)
   enzyme: carotenoid isomerooxygenase [Drosophila melanogaster], encoded by ninaB (Q9NKW9)
- 8'-apo-β-carotenal + oxygen => β-ionone + 8',10-diapocarotene-8',10-dial (EC 1.13.11.71; RXN-7897)
   enzyme: β-apo-8'-carotenal dioxygenase [Arabidopsis thaliana], encoded by CCD1 (At3g63520)
- 2,3-dihydroxy-4-toluate + oxygen => 2-hydroxy-3-carboxy-6-oxo-hepta-2,4-dienoate + H+ (EC 1.13.11.M5; RXN-18110)
   enzyme: 2,3-dihydroxy-p-toluate 3,4-dioxygenase [Pseudomonas putida], encoded by cmtC (Q51976)
- 2 L-dopa + oxygen => 2 3-(3,4-dihydroxyphenyl)pyruvate + 2 ammonium (EC 1.13.12.15; RXN-9773)
   enzyme: 3,4-dihydroxyphenylalanine oxidative deaminase, gene not recorded (protein 3,4-dihydroxyphenylalanine oxidative deaminase α subunit + 3,4-dihydroxyphenylalanine oxidative deaminase β subunit + 3,4-dihydroxyphenylalanine oxidative deaminase γ subunit + 3,4-dihydroxyphenylalanine oxidative deaminase δ subunit + 3,4-dihydroxyphenylalanine oxidative deaminase ε subunit); inhibited by NADH, 2-oxoglutarate
- α-linolenate + oxygen => 9(R)-HPOTE (EC 1.13.11.61; RXN-12759)
   enzyme: linolenate 9R-lipoxygenase [Nostoc sp. PCC 7120], encoded by NspLOX (all8020)
- 9'-cis-neoxanthin + oxygen => grasshopper ketone + 5,6-epoxy-3-hydroxy-12'-apo-β-caroten-12'-al (EC 1.13.11.71; RXN-7893)
   enzyme: 9'-cis-neoxanthin dioxygenase [Arabidopsis thaliana], encoded by CCD1 (At3g63520)
- linoleate + oxygen => (8R)-HPODE (EC 1.13.11.60; RXN-12756)
   enzyme: linoleate 8R-lipoxygenase [Aspergillus fumigatus], encoded by ppoC (AFUA_3G12120)
- 4-bromo-2,3-dihydroxydiphenyl ether + oxygen <=> (2Z,4E)-2-hydroxy-6-oxo-(4-bromophenoxy)-hexa-2,4-dienoate + H+ (EC 1.13.11.39; RXN-17344)
   enzyme: 4-bromo-biphenyl ether-2,3-diol 1,2-dioxygenase [Cupriavidus sp. WS], encoded by bphC (A0A097SRG2)
- 5-aminosalicylate + oxygen => (2Z,4E)-4-amino-6-oxohepta-2,4-dienedioate (EC 1.13.11.86; RXN-19523)
   enzyme: 5-aminosalicylate 1,2-dioxygenase [Comamonas thiooxydans], encoded by mabB (A0A1V0ELS9)
- 5-chloro-3-fluorocatechol + oxygen => 4-chloro-2-fluoromuconate + 2 H+ (EC 1.13.11.M6; RXN-10121)
   enzyme: 5-chloro-3-fluorocatechol 1,2-dioxygenase, encoded by clcA2 (Q8G9L3); cofactors: Fe3+
- oxygen + 4,4'-dihydroxy-3,3'-dimethoxystilbene => 2 vanillin (EC 1.13.11.43; LIGNOSTILBENE-ALPHA-BETA-DIOXYGENASE-RXN)
   enzyme: 4,4'-dihydroxy-3,3'-dimethoxystilbene αβ-dioxygenase [Sphingomonas paucimobilis], encoded by isdB1 (Q53353), isdB2 (Q52008)
- 3-fluorocatechol + oxygen => 2-fluoromuconate + 2 H+ (EC 1.13.11.M6; RXN-10118)
   enzyme: 3-fluorocatechol 1,2-dioxygenase, encoded by clcA2 (Q8G9L3); cofactors: Fe3+
- linoleate + oxygen => (9R)-HPODE (EC 1.13.11.-; RXN-23026)
   enzyme: linoleate 9R-lipoxygenase [Nostoc sp. PCC 7120], encoded by NspLOX (all8020)
- 4-methyl-2-oxopentanoate + oxygen => 3-hydroxy-3-methylbutanoate + CO2 (EC 1.13.11.-; RXN-13640)
   enzyme: ketoisocaproate dioxygenase [Homo sapiens], encoded by HPD (P32754); cofactors: Fe2+
- D-tryptophan + oxygen => N-formyl-D-kynurenine (EC 1.13.11.52; RXN-8664)
   enzyme: D-tryptophan 2,3-dioxygenase [Homo sapiens], encoded by IDO1 (P14902); cofactors: heme b
- 8'-apo-β-carotenal + oxygen => 13-apo-β-carotenone + 2,6-dimethyldeca-2,4,6,8-tetraenedial (EC 1.13.11.82; RXN-14333)
   enzyme: 8'-apo-carotenoid 13,14-dioxygenase [Novosphingobium aromaticivorans], encoded by NACOX1 (Saro_3580)
- 2,3-dihydroxy-4-methoxybenzoate + oxygen => 2-hydroxy-3-carboxy-6-methoxy-hexa-2,4-dienoate + H+ (EC 1.13.11.M5; RXN-18111)
   enzyme: 2,3-dihydroxy-4-anisate 3,4-dioxygenase [Pseudomonas putida], encoded by cmtC (Q51976)
- a ceramide EOS + oxygen => a 9R-HPODE-esterified omega-hydroxyacyl-sphingosine (EC 1.13.11.61; RXN-12760)
   enzyme: Linolenate 9R-lipoxygenase [Nostoc sp. PCC 7120], encoded by NspLOX (all8020)
- 9'-cis-neoxanthin + oxygen => 5,6-epoxy-3-hydroxy-9-apo-β-caroten-9-one + 3,5-dihydroxy-6,7-didehydro-12'-apo-β-caroten-12'-al (EC 1.13.11.71; RXN-7894)
   enzyme: 9'-cis-neoxanthin oxygenase [Arabidopsis thaliana], encoded by CCD1 (At3g63520)
- isoeugenol + oxygen => vanillin + acetaldehyde (EC 1.13.11.88; RXN-20092)
   enzyme: isoeugenol monooxygenase [Pseudomonas nitroreducens], encoded by iem (C3VA26); cofactors: Fe2+
- 9-cis-violaxanthin + oxygen => 5,6-epoxy-3-hydroxy-9-apo-β-caroten-9-one + 5,6-epoxy-3-hydroxy-12'-apo-β-caroten-12'-al (EC 1.13.11.71; RXN-7891)
   enzyme: 9-cis-violaxanthin dioxygenase [Arabidopsis thaliana], encoded by CCD1 (At3g63520)
- 3-chloro-5-fluorocatechol + oxygen => 2-chloro-4-fluoromuconate + 2 H+ (EC 1.13.11.M6; RXN-10119)
   enzyme: 3-chloro-5-fluorocatechol 1,2-dioxygenase, encoded by clcA2 (Q8G9L3); cofactors: Fe3+
- β-carotene + 2 oxygen => 2 β-ionone + 4,9-dimethyldodeca-2,4,6,8,10-pentaene-1,12-dial (EC 1.13.11; RXN-7883)
   enzyme: β-carotene dioxygenase [Arabidopsis thaliana], encoded by CCD1 (At3g63520)
